Subcellular location of adaptor proteins

Organism: Plasmodium falciparum 3D7
Source: Malaria Parasite Metabolic Pathways (MPMP)

Proteins in the map:
- PF3D7_1311400: AP-1 complex subunit mu-1
- PF3D7_1455500: AP-1 complex subunit gamma, putative
- PF3D7_0528100
- PF3D7_1118100: AP-1 complex subunit sigma, putative
- PF3D7_0617100: AP-2 complex subunit alpha, putative
- PF3D7_1250500: AP-3 complex subunit sigma, putative
- PF3D7_1440700
- PF3D7_0613500: AP-3 complex subunit beta, putative
- PF3D7_1218300: AP-2 complex subunit mu
- PF3D7_0808100
- PF3D7_0730200: AP-4 complex subunit beta, putative
- PF3D7_0904100: AP-4 complex subunit epsilon, putative
- PF3D7_0423100: AP-4 complex subunit sigma, putative
- PF3D7_1119500: AP-4 complex subunit mu, putative
- PF3D7_1459600: AP-4 complex accessory subunit tepsin, putative
- PF3D7_1110500: vacuolar protein sorting-associated protein 35, putative
- PF3D7_1406700: vacuolar protein sorting-associated protein 29
- PF3D7_1250300: vacuolar protein sorting-associated protein 26, putative
- PF3D7_1451800: sortilin
- PF3D7_0606700: coatomer alpha subunit, putative
- PF3D7_0905900: coatomer subunit beta, putative
- PF3D7_1429800: coatamer beta subunit, putative
- PF3D7_1145100: coatomer subunit gamma, putative
- PF3D7_1134800: coatomer subunit delta
- PF3D7_0808400: coatomer subunit epsilon, putative
- PF3D7_0415400
- PF3D7_0517400: FACT complex subunit SPT16, putative

Category: Physiology > Intracellular traffic
